Reaction: 2 Diisopentadecanoylphosphatidylglycerol (MNXM5131) = Isopentadecanoylcardiolipin (B. subtilis) (MNXM6301) + glycerol (MNXM89612)
Not balanced or not checked.
Compounds:
- Diisopentadecanoylphosphatidylglycerol (MNXM5131; seedM:cpd15725)
- Isopentadecanoylcardiolipin (B. subtilis) (MNXM6301; seedM:cpd15797)
- glycerol (MNXM89612; chebi:17754), C3H8O3, charge 0, SMILES OCC(O)CO

The same reaction in each source database:
- ModelSEED: 2 Diisopentadecanoylphosphatidylglycerol = Glycerol + Isopentadecanoylcardiolipin (B. subtilis)

Names: isopentadecanoyl-cardiolipin synthase

Source identifiers: ModelSEED rxn10340
MetaNetX MNXR136336
